SARS-CoV-2 modulates autophagy

Organism: Homo sapiens
Source: Reactome R-HSA-9754560

Autophagy is activated during microbial infection to exert antimicrobial defense mechanisms by targeting pathogen-associated components for lysosomal degradation. Pathogens evolved various strategies to manipulate autophagy responses. This Reactome module describes the impact of SARS-CoV-2 infection on autophagy. SARS-CoV-2-encoded proteins, such as open reading frame 3a (ORF3a, 3a) and ORF7a (7a), were shown to colocalize with markers of late endosomal membrane, lysosomal membrane and trans-Golgi network (Hayn M et al. 2021; Koepke L et al. 2021; Zhang Y et al. 2021). Both 3a and 7a block autophagic flux in human cells, but use different strategies (Hayn M et al. 2021; Koepke L et al. 2021). While 7a lowers the acidity of lysosome (Koepke L et al. 2021), ORF3a prevents autophagosome-lysosome fusion (Zhang Y et al. 2021; Qu Y et al. 2021; Miao G et al. 2021). Thus, the SARS-CoV-2 infection stimulates autophagy and leads to an accumulation of autophagosomes but blocks fusion between autophagosome and lysosome thereby preventing degradation of the cargo. In addition, SARS-CoV-2 membrane (M) protein associates with the mitochondrion to promote mitophagy (Hui X et al. 2021).
PMID: 34386498, 34281462, 34440791, 33974846, 33947832, 33422265, 33966045

Part of: SARS-CoV-2-host interactions

Steps, following the curated links (steps without a link are placed after those that make their inputs):

Step 1. SARS-CoV-2 M protein binds TUFM
Equation: M(1-221) [endoplasmic reticulum membrane] + TUFM [mitochondrial outer membrane] -> TUFM:M [endoplasmic reticulum membrane]
Severe acute respiratory syndrome coronavirus type 2 (SARS-CoV-2) membrane (M) protein is a glycosylated structural protein with three transmembrane (TM) domains. SARS-CoV-2 M predominantly localizes to the endoplasmic reticulum (ER) and Golgi and is essential for the assembly of viral particles (Zheng Y et al. 2020; Zhang J. et al. 2020). In addition, M associates with the mitochondrion to promote mitophagy (Hui X et al. 2021). In M-expressing human hepatocellular carcinoma (Huh-7.0) cells, M co-localized and interacted with the mitochondrial translation elongation factor Tu (TUFM). TUFM is thought to recruit M to the mitochondria (Hui X et al. 2021). TUFM has been implicated in mitophagy activation upon viral infections such as vesicular stomatitis virus (Lei Y et al. 2012), human parainfluenza virus type 3 (Ding B et al. 2017) and Kaposi’s sarcoma-associated herpesvirus (Choi CY et al. 2021). TUFM promotes autophagy but downregulates mitochondria-mediated antiviral responses including production of type I and III interferon (IFN) and apoptotic signaling pathway (Ding B et al. 2017; Zheng Y et al. 2020; Hui X et al. 2021; Choi CY et al. 2021). Mitochondria-associated viral M in turn recruits microtubule-associated proteins 1A/1B light chain 3B (MAP1LC3B or LC3-II) to induce mitophagy. The SARS-CoV-2 M-mediated induction of mitophagy supports the findings that expression of M suppressed MAVS- and DDX58-mediated production of type I and III IFNs in human embryonic kidney 293T cells (HEK293T cells) induced by Sendai virus (SeV) infection (Zheng Y et al. 2020; Hui X et al. 2021). The inhibitory effect of viral M on the production of IFNs was also observed in human alveolar basal epithelial (A549) cells (Zheng Y et al. 2020). These data suggest that SARS-CoV-2 infection promotes mitophagy to suppress IFNs production.
This Reactome event shows binding of the ER-localized SARS-CoV-2 M protein to mitochondrial TUFM assuming that this interaction occurs at the mitochondria-associated endoplasmic reticulum membrane (MAM), which was shown to regulate autophagosomes formation (Hamasaki M et al. 2013; reviewed in Yang M et al. 2020).
Where:
  TUFM:M = complex of M(1-221), TUFM
PMID: 32766245, 33203855, 34511600, 23455425, 22749352, 33372174, 33966045, 28407488
Leads to: step 2

Step 2. SARS-CoV-2 M protein binds MAP1LC3B
Equation: MAP1LC3B [cytosol] + TUFM:M [endoplasmic reticulum membrane] -> MAP1LC3B:TUFM:M [endoplasmic reticulum-Golgi intermediate compartment membrane]
Severe acute respiratory syndrome coronavirus type 2 (SARS-CoV-2) M protein is a glycosylated structural protein with three transmembrane (TM) domains. SARS-CoV-2 M predominantly localizes to the endoplasmic reticulum (ER) and Golgi and is essential for the assembly of viral particles (Zheng Y et al. 2020; Zhang J. et al. 2020). In addition, M associates with the mitochondrion to induce mitophagy (Hui X et al. 2021). Co-immunoprecipitation assay showed that M interacts with microtubule-associated proteins 1A/1B light chain 3B (MAP1LC3B or LC3-II) upon co-expression of tagged proteins in human embryonic kidney 293T cells (HEK293T cells). Interaction between Flag-M and endogenous MAP1LC3B was detected in human hepatocellular carcinoma (Huh-7.0) cells. Mutagenesis assay revealed that LC3-interacting region (LIR) of viral M is criitical for this interaction. Further, in M-expressing Huh-7.0 cells, LC3 co-localized with BID, that was used as a marker for mitochondrial organelle. M-expressing Huh-7.0 cells produced higher levels of LC3 in mitochondrial components, but decreased levels of the mitochondrial import receptor subunit TOM20 homolog (TOMM20) and translocase of inner mitochondrial membrane 23 (TIMM23) (Hui X et al. 2021). The SARS-CoV-2 M-mediated mitophagy induction support the findings that expression of M suppressed MAVS- and DDX58-mediated production of type I and III IFNs in human embryonic kidney 293T cells (HEK293T cells) induced by Sendai virus (SeV) infection (Zheng Y et al. 2020; Hui X et al. 2021). The inhibitory effect of viral M on the production of type I and III IFNs was also observed in human alveolar basal epithelial (A549) cells (Zheng Y et al. 2020). These data suggest that SARS-CoV-2 infection promotes mitophagy to suppress IFNs production.
This Reactome event shows binding of the ER-localized SARS-CoV-2 M protein to MAP1LC3B (LC3 II) suggesting that this interaction occurs at the mitochondria-associated endoplasmic reticulum membrane (MAM), which was shown to regulate autophagosomes formation (Hamasaki M et al. 2013; reviewed in Yang M et al. 2020).
Where:
  MAP1LC3B:TUFM:M = complex of MAP1LC3B, TUFM:M
PMID: 32766245, 33203855, 23455425, 33372174, 33966045

Step 3. SARS-COV 7a translocates to the late endosome membrane
Equation: 7a [endoplasmic reticulum-Golgi intermediate compartment membrane] -> 7a [endolysosome membrane]
SARS-CoV-2-encoded ORF7a (7a) was shown to localize to the late endosomal compartment, co-localizing with the marker Rab9 upon co-expression of tagged proteins in HeLa cells (Hayn M et al. 2021). Further, the maturation of autophagosomes was assessed by mCherry-GFP-LC3B reporter system and pH-dependent lysotracker upon expression of viral 7a in human embryonic kidney 293T (HEK293T) cells (Hayn M et al. 2021). The effect of 7a on lysosomal-autophagosomal fusion was assessed by colocalization studies in HeLa cells using the lysosomal marker LAMP1 and the autophagosome marker LC3B (Hayn M et al. 2021). The results suggest that SARS-CoV-2 7a blocks autophagic flux in human cells by reducing acidity of lysosome (Hayn M et al. 2021; Koepke L et al. 2021).
PMID: 34281462, 33974846
Follows, from another pathway: 7a localizes to the ERGIC membrane (in Translation of Accessory Proteins)

Step 4. SARS-CoV-2 3a binds to UVRAG
Equation: UVRAG + O-glycosyl 3a tetramer -> UVRAG:O-glycosyl 3a tetramer
Compartment: endoplasmic reticulum-Golgi intermediate compartment membrane
SARS-CoV-2 infection triggers an incomplete autophagy response in multiple cell lines. Expression of SARS-CoV-2 viroporin 3a (ORF3a) efficiently induces autophagosome formation by binding to UVRAG and triggering autophagy, but inhibiting the fusion between autophagosomes and lysosomes by disrupting the formation of the Beclin1:VSP34:UVRAG complex (Qu Y et al, 2020). Although 3a proteins are highly conserved between the SARS-CoV-1 and SARS-CoV-2, SARS-CoV-1 3a showed no effect on autophagy response (Qu Y et al, 2020).
Where:
  O-glycosyl 3a tetramer = complex of 4 O-glycosyl 3a
  O-glycosyl 3a: with O-glycosyl-L-threonine
  UVRAG:O-glycosyl 3a tetramer = complex of UVRAG, O-glycosyl 3a tetramer
PMID: 34386498
Follows, from another pathway: Protein 3a forms a homotetramer (in Maturation of protein 3a)

Step 5. SARS-CoV-2 3a tetramer binds to VPS39 within HOPS complex
Equation: HOPS Complex [endosome membrane] + O-glycosyl 3a tetramer [endolysosome membrane] -> HOPS:3a [endolysosome membrane]
SARS-CoV-2 viroporin 3a (ORF3a) is a membrane protein that translocates to the cellular membranes. Coexpression of viral 3a with markers for endolysosomal compartments in HeLa revealed that 3a also localizes to the late endosome and/or lysosome. On late endosomes/lysosomes, viral 3a inhibits autophagosomal flux (Miao G et al. 2021; Zhang Y et al. 2021). In in vitro GST-pull-down assays, viral 3a directly interacted with VPS39, a component of the homotypic fusion and protein sorting (HOPS) complex (Miao G et al. 2021). Moreover, the viral 3a protein co-immunoprecipitated with VPS39 upon co-expression of the tagged proteins in human embryonic kidney 293T (HEK293T) and cervical cancer HeLa cells (Miao G et al. 2021; Zhang Y et al. 2021). Affinity purification using HEK 293T/17 cells coupled with mass spectrometry (AP-MS) analysis further confirmed the interaction between viral 3a and VPS39 (Gordon DE et al. 2020). In human cells, the binding of 3a to VPS39 blocked the interaction of the HOPS complex with autophagosomal STX17, which is essential for autophagosome-lysosome fusion (Miao G et al. 2021). Further, SARS-CoV-2 3a expression in HEK293T resulted in the accumulation of the autophagy-associated factor MAP1LC3B (Stukalov A et al. 2021). The impact of 3a on autophagosomal flux was further confirmed by the pathway-enrichment analysis which showed that the 3a-mediated inhibition of autophagic flux leads to the accumulation of autophagy receptors (SQSTM1, GABARAPL2, NBR1, CALCOCO2, MAP1LC3A, MAP1LC3B and TAX1BP1) (Stukalov A et al. 2021). Although 3a proteins are highly conserved between the SARS-CoV-1 and SARS-CoV-2 coronaviruses, SARS-CoV-1 3a was found to be unable to interact with the HOPS complex and showed no effect on autophagy response (Miao G et al. 2021).
This Reactome event describes the interaction of SARS-CoV-2 3a (ORF3a) with human VPS39 within the HOPS complex. This interaction prevents the autophagosome-lysosome fusion.
Where:
  HOPS Complex = complex of VPS18, VPS33B, VPS33A, VPS45, VPS39, VPS16, VPS41, VPS11
  HOPS:3a = complex of HOPS Complex, O-glycosyl 3a tetramer
PMID: 32353859, 33845483, 33947832, 33422265
Follows, from another pathway: Protein 3a forms a homotetramer (in Maturation of protein 3a)

Genes (11): MAP1LC3B, TUFM, UVRAG, VPS11, VPS16, VPS18, VPS33A, VPS33B, VPS39, VPS41, VPS45
Severe acute respiratory syndrome coronavirus 2 genes: 3a, 7a, M